Organism: Rattus norvegicus
Source: CORUM 5.0

Subunits:
Ppp1r1b
Sstr4

Complex: Ppp1r1b-Sstr4 complex